Organism: Pseudomonas aeruginosa PAO1
Source: PAMDB

## Proteins
Aromatic-amino-acid aminotransferase (tyrB, PA3139); Succinate-semialdehyde dehydrogenase [NADP+] (gabD, PA0265)

## Metabolites
3,4-Dihydroxyphenylglycol; 4-Hydroxyphenylpyruvic acid; Aldehyde; Ammonia; Fumaric acid; Histidinol phosphate; Hydrogen ion; Hydrogen peroxide; Hydroquinone; Imidazole acetol-phosphate; L-Aspartic acid; L-Glutamate; L-Tyrosine; NAD; NADH; NADP; NADPH; Oxalacetic acid; Oxygen; Pyruvic acid; Succinic acid; Succinic acid semialdehyde; Water; alpha-Ketoglutarate

Pathway: Tyrosine metabolism (pae00350)